Text mining of the figure suggests these Homo sapiens genes: BAK1

Caption: RLKs and PUBs function in plant immunity.(A) The OsSDS2–OsSPL11 feedback loop orchestrates RLCK-dependent ROS biosynthesis during rice immune responses. OsSDS2 promotes immunity by phosphorylating OsRLCK118, thereby activating RbohB-dependent ROS production. In a feedback loop, OsSDS2-mediated phosphorylation of OsSPL11 enables OsSPL11 to ubiquitinate OsSDS2, marking it for 26S proteasomal degradation.(B) AtBAK1-mediated phosphorylation of AtPUB12/13 drives AtFLS2 ubiquitination and immune attenuation. AtBAK1 phosphorylates AtPUB12/13, enhancing their interaction with AtFLS2 and promoting its ubiquitination and degradation, thereby preventing immune overactivation.(C) AtCERK1 phosphorylation balances PUB-dependent immune activation and attenuation. AtCERK1 phosphorylates AtPUB4 to promote immune responses, whereas AtPUB12 interacts with AtCERK1 to negatively regulate signaling intensity.(D) The OsCERK1–OsCIE1 feedback circuit maintains immune homeostasis in rice (Oryza sativa). Under homeostasis, OsCIE1 prevents autoimmunity by ubiquitinating OsCERK1. Upon chitin perception, activated OsCERK1 phosphorylates and inhibits OsCIE1, leading to OsRLCK185-mediated immune signaling and OsPUB20-mediated activation of the jasmonic acid (JA) pathway, thereby enhancing disease resistance.(E) AtPUB13-dependent ubiquitination of AtLYK5 ensures chitin signaling homeostasis. In the absence of chitin, AtPUB13 targets AtLYK5 for proteasomal degradation, suppressing immune signaling. Upon chitin perception, dissociation of AtPUB13 stabilizes AtLYK5, enabling CERK1-dependent immune responses.(F) SlPUB12/13-mediated ubiquitination regulates PSKR1-dependent immune signaling. Under basal conditions, SlPUB12/13 constitutively target SlPSKR1 for proteasomal degradation, suppressing basal defense. PSK perception disrupts this interaction, leading to SlPSKR1 stabilization and enhanced defense activation against Botrytis cinerea.(G) OsPID2 coordinates dual PUB-mediated E3 ligase pathways to regulate blast resistance in rice. OsPIE3 suppresses immunity by ubiquitinating and degrading OsPID2, whereas OsPID2 activates OsPUB15 to promote ROS production and defense gene expression against Magnaporthe oryzae.(H) AtPUB2/4-mediated scaffolding regulates PTI signaling through coordination of the AtFLS2 complex. AtPUB2/4 scaffold AtFLS2 with AtBIK1 and AtRbohD to enhance ROS production and the activation of defense genes. In the absence of PAMPs, PUB4/25/26 degrade non-activated AtBIK1. PAMP perception suppresses PUB25/26 activity, whereas PUB4 promotes the accumulation of activated BIK1 and thereby enhances downstream immune signaling.(I) Coordinated regulation of plant immunity. PUB E3 ligases act both as scaffolds for RLKs and as regulators of CRCK3 stability. The AtPUB22/23/24 triplet attenuates PTI responses, whereas AtPUB5 and AtPUB44 antagonistically regulate CRCK3 protein homeostasis to modulate autoimmunity. A. brassicicola, Alternaria brassicicola; At, Arabidopsis thaliana; BAK1, BRI1-associated receptor kinase 1; B. cinerea, Botrytis cinerea; BIK1, Botrytis-induced kinase 1; CD, cytoplasmic domain; CEBiP, chitin elicitor-binding protein; CERK1, chitin elicitor receptor kinase 1; CIE1, CERK1-interacting E3 1; CRCK3, calmodulin-binding receptor-like cytoplasmic kinase 3; CW, cell wall; CYT, cytoplasm; elf18, elongation factor 18; flg22, flagellin 22; FLS2, flagellin-sensing 2; FRK1, flg22-induced receptor-like kinase 1; F. oxysporum, Fusarium oxysporum; H. arabidopsis, Hyaloperonospora arabidopsidis; LYK5, lysin motif receptor kinase 5; MAPK, mitogen-activated protein kinase; M. oryzae, Magnaporthe oryzae; NHL10, NDR1/HIN1-like 10; Os, Oryza sativa; OXI1, oxidative signal-inducible 1; PAD3, phytoalexin deficient 3; PBL27, PBS1-like 27; PBZ1, probenazole-inducible gene 1; PID2, Pi-d2; PIE3, PID2-interacting E3; PM, plasma membrane; PRs, pathogenesis-related proteins; PSK, phytosulfokine; PSKR, phytosulfokine receptor; Psm, Pseudomonas syringae pv. maculicola; Pst DC3000, Pseudomonas syringae pv. tomato DC3000; RbohB, respiratory burst oxidase homolog B; RLCK, receptor-like cytoplasmic kinase; ROS, reactive oxygen species; R. solanacearum, Ralstonia solanacearum; SAG12, senescence-associated gene 12; SDS2, SPL11 cell-death suppressor 2; Sl, Solanum lycopersicum; SPL11, spotted leaf 11; UBC8, ubiquitin-conjugating enzyme 8; WRKY29, WRKY DNA-binding protein 29; Xoo, Xanthomonas oryzae pv. oryzae
Paper: Crosstalk and reciprocal regulation of phosphorylation and ubiquitination mediated by receptor-like kinases and U-box E3 ligases during plant growth and environmental stress responses. Gaojian Li, et al. Plant Commun. 2026 Jun 08;7(6). PMC13261658, F2
Pathway figure: RLKs and PUBs function in plant immunity
